Reaction: (R)-carnitine [side 1] + (9Z,12Z)-octadecadienoate [side 2] = (R)-carnitine [side 2] + (9Z,12Z)-octadecadienoate [side 1]
Mass and charge balanced. Transport between compartments.

The same reaction in each source database:
- BiGG: L-Carnitine [cytosol] + Linoleic acid (all cis C18:2) n-6 [endoplasmic reticulum] = Linoleic acid (all cis C18:2) n-6 [cytosol] + L-Carnitine [endoplasmic reticulum]

Names: Utilized transport

Source identifiers: BiGG r2511
MetaNetX MNXR106321
